L-homocysteinyl-AMP = L-homocysteine thiolactone + AMP + H(+)
Rhea reaction RHEA:83883

Left side:
- L-homocysteinyl-AMP [L-homocysteinyl-AMP zwitterion]: CHEBI:233461; formula C14H21N6O8PS, charge 0; SMILES Nc1ncnc2c1ncn2[C@@H]1O[C@H](COP(=O)([O-])OC(=O)[C@@H]([NH3+])CCS)[C@@H](O)[C@H]1O
Right side:
- L-homocysteine thiolactone [L-homocysteine thiolactone(1+)]: CHEBI:233452; formula C4H8NOS, charge 1; SMILES [NH3+][C@H]1CCSC1=O
- AMP [adenosine 5'-monophosphate(2−)]: CHEBI:456215; formula C10H12N5O7P, charge -2; SMILES Nc1ncnc2c1ncn2[C@@H]1O[C@H](COP(=O)([O-])[O-])[C@@H](O)[C@H]1O
- H(+) [hydron]: CHEBI:15378; formula H, charge 1; SMILES [H+]
Reaction SMILES (left to right): NC1=NC=NC2=C1N=CN2[C@@H]1O[C@H](COP(=O)([O-])OC(=O)[C@@H]([NH3+])CCS)[C@@H](O)[C@H]1O>>[NH3+][C@H]1CCSC1=O.NC1=NC=NC2=C1N=CN2[C@@H]1O[C@H](COP(=O)([O-])[O-])[C@@H](O)[C@H]1O.[H+]
Status: approved, chemically balanced.
Cross-references: EcoCyc RXN-23923; MetaCyc RXN-23923
Comment: RHEA:83883 part of RHEA:83875

Enzymes curated in Swiss-Prot (6 proteins, 6 organisms):
- Escherichia coli (strain K12): metG, Methionine--tRNA ligase (P00959; physiological direction left-to-right; experimental; PMID:2191291, PMID:7024910)
- Bos taurus (Bovine): MARS1, Methionine--tRNA ligase, cytoplasmic (Q2T9L8; physiological direction left-to-right; by similarity)
- Cricetulus griseus (Chinese hamster) (Cricetulus barabensis griseus): Mars1, Methionine--tRNA ligase, cytoplasmic (A0A9J7F5X6; physiological direction left-to-right; curator inference; PMID:8425610)
- Homo sapiens (Human): MARS1, Methionine--tRNA ligase, cytoplasmic (P56192; physiological direction left-to-right; by similarity)
- Mus musculus (Mouse): Mars1, Methionine--tRNA ligase, cytoplasmic (Q68FL6; physiological direction left-to-right; by similarity)
- Xenopus laevis (African clawed frog): mars1, Methionine--tRNA ligase, cytoplasmic (Q6PF21; physiological direction left-to-right; by similarity)

Literature: PMID:7024910
